# D-proline reductase
EC 1.21.4.1
Class: Oxidoreductases > Catalysing the reaction X-H + Y-H = X-Y > With a disulfide as acceptor
Systematic name: 5-aminopentanoate:[PrdC protein] oxidoreductase (cyclizing)
Also called: prdAB (gene names); D-proline reductase (dithiol)

## Reaction
* 5-aminopentanoate + a [PrdC protein with a selenide-sulfide bridge] = D-proline + a [PrdC protein with thiol/selenol residues]

## Reactions in KEGG
* 5-Aminopentanoate <=> D-Proline (R02825)

## Substrates
* 5-aminopentanoate; [PrdC protein with a selenide-sulfide bridge]

## Products
* D-proline; [PrdC protein with thiol/selenol residues]

## Pathways
* Arginine and proline metabolism (map00330)
* D-Amino acid metabolism (map00470)
* Metabolic pathways (map01100)

## Comment
* A pyruvoyl- and L-selenocysteine-containing enzyme found in a number of Clostridial species. The pyruvoyl group, located on the PrdA subunit, binds the substrate, while the selenocysteine residue, located on the PrdB subunit, attacks the alpha-C-atom of D-proline, leading to a reductive cleavage of the C-N-bond of the pyrrolidine ring and formation of a selenoether. The selenoether is cleaved by a cysteine residue of PrdB, resulting in a mixed selenide-sulfide bridge, which is restored to its reduced state by another selenocysteine protein, PrdC. 5-aminopentanoate is released from PrdA by hydrolysis, regenerating the pyruvoyl moiety. The resulting mixed selenide-sulfide bridge in PrdC is reduced by NADH.

## Orthologs
* D-proline reductase (dithiol) PrdB (prdB, K10794)
* D-proline reductase (dithiol) PrdA (prdA, K10793)

## History
* EC 1.21.4.1 created 1972 as EC 1.4.4.1, modified 1982 (EC 1.4.1.6 created 1961, incorporated 1982), transferred 2003 to EC 1.21.4.1, modified 2018

## References
* STADTMAN TC and ELLIOTT P. Studies on the enzymic reduction of amino acids. II. Purification and properties of D-proline reductase and a proline racemase from Clostridium sticklandii. J Biol Chem 228:983-97 (1957) PMID:13475375
* Hodgins DS and Abeles RH. Studies of the mechanism of action of D-proline reductase: the presence on covalently bound pyruvate and its role in the catalytic process. Arch Biochem Biophys 130:274-85 (1969) PMID:5778643
* Kabisch UC et al. Identification of D-proline reductase from Clostridium sticklandii as a selenoenzyme and indications for a catalytically active pyruvoyl group derived from a cysteine residue by cleavage of a proprotein. J Biol Chem 274:8445-54 (1999) PMID:10085076
* Bednarski B et al. In vitro processing of the proproteins GrdE of protein B of glycine reductase and PrdA of D-proline reductase from Clostridium sticklandii: formation of a pyruvoyl group from a cysteine residue. Eur J Biochem 268:3538-44 (2001) PMID:11422384
* Fonknechten N et al. Clostridium sticklandii, a specialist in amino acid degradation:revisiting its metabolism through its genome sequence. BMC Genomics 11:555 (2010) PMID:20937090
